Pathway figure: Interplay of retinol binding protein 4 with obesity and associated chronic alterations
Paper: Interplay of retinol binding protein 4 with obesity and associated chronic alterations. Yaccil Adilene Flores-Cortez, et al. Mol Med Rep. 2022 Jul;26(1):244. PMC9185696, F1
Candidate Homo sapiens genes, from OCR of the figure and alias matching: JAK2, RBP4, SOCS3, TLR2, TLR4, TRAF6, MAPK3, MAPK6, VCAM1, FIS1, ICAM1, NOX4

Caption: Molecular mechanisms of RBP4 in obesity and associated disease. (A) In adipocytes, the retinol-RBP4 complex directly inhibits insulin signaling by activating the JAK2/STAT5/SOCS3 pathway, leading to IR. (B) In adipose tissue, macrophages, retinol-RBP4 and RBP4 interact with TLR2 and TLR4/MD2 and downstream pathways of MyD88 and TRIF, releasing TNFα, IL-6, MCP-1, INF-γ, IL-1β, IL-2, IL-12, IL-8 and IL-10. This results in activation of the immune system and promotes an inflammatory state as well as inhibition of insulin signaling. (C) RBP4 induces NF-κB and NADPH oxidase-dependent endothelial inflammation, leading to development of OS by mitochondrial dysfunction. (D) RBP4 increases hepatic expression of PEPCK, thus increasing glucose production in the liver. (E) In skeletal muscle, RBP4 is associated with high serine 307 phosphorylation of IRS-1, which decreases its affinity for PI3K and inhibits insulin signaling. (F) Retinol-RBP4 promotes β-cell dysfunction via the JAK2/STAT1/ISL-1 pathway. (G) Aforementioned mechanisms promote development of hyperglycemia. PKB, Protein kinase B (PKB); AP-1, Activator protein 1; Drp1, Dynamin-related protein 1; Fis1, Mitochondrial fission 1 protein; GLUT 4, Glucose transporter type 4; ICAM-1, Intercellular Adhesion Molecule 1; IRS1, Insulin receptor substrate-1; ISL-1, Insulin gene enhancer protein; JAK2, Janus Kinase 2; MCP-1, Monocyte chemotactic protein-1; MCP-1, Monocyte chemotactic protein-1; Mfn1, Mitofusin-1; MyD88, Myeloid differentiation primary response 88; NOX2, NADPH oxidase; PEPCK, Phosphoenolpyruvate carboxykinase; RBP4, Retinol Binding Protein 4; ROS, reactive oxygen species; SOCS3, Suppressor of cytokine signaling 3; TLR, Toll-like receptor; TNFα-R, tumor necrosis factor α receptor; TRIF, TIR-domain-containing adapter-inducing interferon-β; VCAM-1, Vascular cell adhesion protein 1.
